MNXR172744: reaction in the MetaNetX namespace

Reaction: H(+) + 3-dehydroecdysone + NADPH = NADP(+) + ecdysone
Mass and charge balanced.
Compounds:
- H(+) (MNXM1; mnx:PROTON), H, charge 1, SMILES [H+]
- 3-dehydroecdysone (MNXM2610; chebi:17058), C27H42O6, charge 0, SMILES C[C@H]([C@H](O)CCC(C)(C)O)[C@H]1CC[C@@]2(O)C3=CC(=O)[C@@H]4CC(=O)[C@@H](O)C[C@]4(C)[C@H]3CC[C@]12C
- NADPH (MNXM738702; chebi:57783), C21H26N7O17P3, charge -4, SMILES NC(=O)C1=CN([C@@H]2O[C@H](COP(=O)([O-])OP(=O)([O-])OC[C@H]3O[C@@H](N4C=NC5=C4N=CN=C5N)[C@H](OP(=O)([O-])[O-])[C@@H]3O)[C@@H](O)[C@H]2O)C=CC1
- NADP(+) (MNXM5; chebi:58349), C21H25N7O17P3, charge -3, SMILES NC(=O)C1=CC=C[N+]([C@@H]2O[C@H](COP(=O)([O-])OP(=O)([O-])OC[C@H]3O[C@@H](N4C=NC5=C4N=CN=C5N)[C@H](OP(=O)([O-])[O-])[C@@H]3O)[C@@H](O)[C@H]2O)=C1
- ecdysone (MNXM727021; chebi:16688), C27H44O6, charge 0, SMILES C[C@H]([C@H](O)CCC(C)(C)O)[C@H]1CC[C@@]2(O)C3=CC(=O)[C@@H]4C[C@@H](O)[C@@H](O)C[C@]4(C)[C@H]3CC[C@]12C
EC numbers: 1.1.1

The same reaction in each source database:
- SABIO-RK 14940: H+ + NADPH + 3-Dehydroecdysone = NADP+ + Ecdysone
